SND1 (Homo sapiens): relations recorded in Comparative Toxicogenomics Database
Gene-to-gene relations here were derived automatically, often by joining two papers through a shared chemical. They need not mean that one gene acts on the other.

SND1 changes the state of CASP3 [PMID 25940438]; CASP9 [PMID 25940438]; PARP1 [PMID 25940438].
SND1 has its expression controlled by FGF2 [PMID 37664457]; NAT10 [PMID 35877022].
SND1 has its state changed by OGA.
SND1 is affected by 3',5'-cyclic UMP; Arsenic [PMID 25304211]; Bisphenol B [PMID 34186270]; FR900359 [PMID 37730182]; aflatoxin B1 [PMID 19770486, 27153756, 30157460]; aristolochic acid A [PMID 33212167]; arsenite(3-) [PMID 22240577]; benzo[a]pyrene [PMID 15034205, 19770486, 20064835, 21715664, 27901495, 30157460 and 1 more]; benzo[a]pyrene diol epoxide I [PMID 20382639]; benzo[e]pyrene [PMID 30157460]; bis(2-chloroethyl) sulfide [PMID 25102026]; bisphenol A [PMID 31601247]; bisphenol F [PMID 34186270]; cadmium dichloride [PMID 26472689]; caffeine [PMID 35688186]; chloropicrin [PMID 26352163]; cisplatin [PMID 27392435, 27594783]; copper(II) oxide [PMID 25470785]; coumarin [PMID 35688186]; cyclosporin A [PMID 20106945, 25562108, 27989131]; cytarabine [PMID 21198554]; disodium selenite [PMID 18175754]; doxorubicin [PMID 29803840]; enzyme inhibitor [PMID 23301498]; fulvestrant [PMID 31601247].
SND1 is affected by ivermectin [PMID 32959892]; lead(0) [PMID 19921347]; leptomycin B [PMID 22240577]; methapyrilene [PMID 30157460]; poly(I:C) [PMID 22240577]; ribonucleotide; sodium arsenite [PMID 30528433]; sodium dichromate [PMID 17685462]; sunitinib [PMID 31533062]; thapsigargin [PMID 22378314, 29453283]; titanium dioxide [PMID 30910687]; tunicamycin [PMID 22378314, 29453283]; valproic acid [PMID 23179753, 25979313].